# NELF-B

Organism: Drosophila melanogaster
Source: DroID transcription factor to gene interactions

Targets from modENCODE-24-JAN-11 (901):
cue, porin, CG30015, LanA, Atg17, gish, AMPdeam, Swip-1, Echs1, kraken, capt, FBgn0031842, CG2767, yip2, yem, mam, Mob2, Nt5a, CG2747, a, FBgn0259979, rgn, CG8671, chinmo, Men-b,
mnd, Mmp2, Taf2, Best1, Bin1, CG42699, rost, CG2765, Prosap, Ppa, CG3036, Moe, PGRP-LF, cib, superdeath, CG13252, S, Vps13, Efa6, Ttc7, FBgn0035416, Gyc76C, Bsg, CG3625, CG12643,
Dek, Srp19, Aldh-III, Hsp68, CG10731, NUCB1, Inos, mei-38, FBgn0025683, Myb, pes, trio, tna, CG10512, Prx2, Trx2, Tob, fwd, Zasp52, FBgn0005630, CG14982, CG31287, Mcm5, Got2, Papst2,
nkd, Lrch, Mcad, CG6191, Ncc69, GstE12, CG7182, FER, kibra, siz, Pdcd4, Dic1, IP3K1, Tdrd3, cact, CrebA, corto, CG31955, fz4, mbl, Ip6k, qm, Targ2, Fdh, CG11788,
blot, Pde8, ImpL2, CG2924, Dscam1, shep, CG4820, Akap200, vir-1, flw, Mical, sty, ph-p, Ada3, Thor, CG14450, kermit, rod, RpL7-like, MESR3, Irc, Act42A, drongo, CG5815, CG2211,
Tfb1, CG11883, FBgn0038220, Map205, CG12863, mbc, Glut4EF, bdg, GLS, elav, CCT5, Akt, Cat, CG15611, pxb, for, asRNA:CR17025, Sk2, uzip, SREBP, Sfmbt, PyK, Atet, Slh, FBgn0015541,
Dyb, Tailor, RasGAP1, Tsp42Ef, GstE11, kuz, Polr3F, Tl, CHKov1, FBgn0000409, sti, O-fut2, CG1407, Myo31DF, jim, zfh1, Trim9, ast, asf1, mgl, CG3961, CD98hc, chk, cora, hts,
CG31510, CHES-1-like, HPS4, RhoGEF2, Edc3, Adgf-A2, Gdap2, srp, kek1, MYPT-75D, jvl, Cyp4e2, CG10510, ATPsynF, CG31141, Usp15-31, CG1316, Ctr9, Meltrin, Tsp, Oatp74D, IntS6, ps, CG2865, Fkbp14,
CG17660, Hsc70-5, Indy, CG7536, CG8306, RnpS1, Ndfip, HmgD, put, DnaJ-H, RhoU, Vps8, ced-6, FBgn0086899, Sc2, Pur-alpha, Skp2, sdk, ptc, CG15211, CG7766, Nup98-96, Nhe3, Cdep, bab2,
dap, CG6094, CG10863, Hex-A, fand, FBgn0011571, Cipc, Aldh, Mgat2, Lnpk, Oatp30B, SecS, Hs6st, CG33144, Hsdl2, Mbs, CG12129, CG8272, CG10581, PNUTS, Nedd4, mura, CG4267, CG10737, how,
Hnf4, FBgn0265434, CG8204, EDTP, loco, Calr, CG30349, Xrp1, ssp2, lili, tamo, vimar, CG6051, fng, spdi, Cyp6a20, Gtpx, CG7737, net, mim, Fur2, mub, spi, sqd, Sec61alpha,
alpha-Man-IIb, raw, CG32066, CG11899, edl, tun, Gdh, chrb, CG7272, Synd, Eno, Rbf, FBgn0013984, Shmt, Gprk2, Art1, nrv1, CG17646, Mcr, CG32147, gukh, Eip75B, FBgn0250876, 14-3-3epsilon, ex,
HDAC1, Rala, ttk, Lac, fray, Gadd45, PNPase, kst, aop, mts, fra, Icmt, CG42788, spin, Mes2, CG5828, CG9743, CG11668, Ssdp, Bicra, MFS14, Fur1, awd, sfl, Eip78C,
Idgf6, CG2310, fz, CG34021, ifc, CG6664, CG6770, rgr, stx, ZnT41F, AOX1, Sam-S, Atf3, squ, CG6287, CG14777, CG12290, Ctns, Aps, Stat92E, FBgn0266375, Mnt, lama, blow, tgo,
Rac2, Psa, robo1, CG42353, CG9399, Plod, CG1103, Atpalpha, nrv2, Coq9, dikar, Grasp65, alpha-Est10, Glys, sra, CG8547, CG32276, caps, Svil, rpr, CG42637, ERp60, CG5004, pll, dally,
MAPk-Ak2, FBgn0086901, Rpn2, Hydr2, Ctl2, MTF-1, nemy, chb, Adss, CG1927, ebd1, Vps60, Hsp83, Sqor, MED25, bmm, Rpn13, Pka-C1, Tina-1, Mettl3, vig2, Snap24, CenB1A, ras, Oda,
blanks, Targ1, CG4080, Traf4, ACOX1, Pdk1, ec, Septin4, CG14641, Tret1-1, UbcE2H, COX5A, CG13484, spz, Fim, CG9436, shot, FBgn0026753, CG8026, CG3902, Invadolysin, mthl3, Diap1, kdn, CG7694,
Ten-m, Gs1, hep, kra, poe, CG9328, Mocs2B, Naxe, VhaAC45, scramb2, Dys, CG1092, Irp-1B, FBgn0014002, kek5, Tis11, phtf, w, CG8003, l(1)G0320, aralar1, CalpB, CG11686, CG33170, hry,
RpL30, Spase22-23, Arfip, Hipk, CG18549, CG5853, Vinc, DCTN4-p62, Hr39, Galphao, CG31635, CG17721, CG4291, SKIP, CG9674, CG16903, Hexim, CG6424, Mef2, lncRNA:CR42862, CG5455, CG31710, CG12730, CtsL1, Gart,
jumu, Wnt5, ena, Pex3, CalpA, Axud1, CG1910, Lasp, E(Pc), Pvr, Tdg, CG1146, MP1, sktl, koi, cu, LanB1, wdp, Tep4, ArgRS-m, Adgf-A, CG32264, osp, nmo, FASN1,
sea, glec, Snx27, Mkp3, Pgd, gpp, Frl, Baldspot, Hsp70Aa, Toll-7, brat, Rab32, unc-5, Fmo-2, CG10444, kis, SPoCk, RalGPS, CG17816, GlcAT-S, Df31, pnt, Unc-76, TTLL5, Pep,
CG33229, GM130, mfas, Exn, egl, CG10508, sba, CG2162, Rab27, bin3, kay, CG30016, Xe7, Shc, Gpdh1, FBgn0003888, rut, CG2519, oys, Spn88Ea, hdly, fabp, Tep2, Pgant5, Tsp42Ee,
CG42709, MsrA, Rel, Atat, CG8036, inaE, CG32486, shf, Gp93, RhoL, Arc2, CG15717, E(spl)mbeta-HLH, CG17896, Gli, CG5835, Samuel, p38b, CG9775, dve, Sec13, alphaTub84B, Prosalpha6, emc, Vha68-2,
Pka-R2, CG3021, shg, ken, DnaJ-1, Rab5, CG3638, RpL3, EcR, GEFmeso, udt, Su(z)2, AsnS, RN-tre, Gp210, Eip74EF, Mocs1, boca, sotv, CG6310, Pli, scrib, CG7920, GstT4, CG6966,
dl, ap, Hsf, CG11638, Lk6, CG15014, RhoGAP18B, Myc, CG42394, snRNP-U1-C, crp, AnxB9, Dmtn, CG6693, mmy, Ae2, Sirt1, Cip4, stg, FBgn0050118, Socs36E, wech, CG14253, Drsl6, gb,
ZnT63C, Vha16-1, Tapdelta, CG11267, Pcf11, GstE6, CG3548, ush, Treh, coro, Fer2LCH, arr, mor, Sdc, Fhos, CG32576, Myd88, CG17600, Phs, sqz, Diedel, msn, CG3726, l(3)76BDm, CG7950,
FBgn0003887, CG7484, cdi, Tig, Tsp42Ed, CG9008, Chd64, CR10102, scf, Ppt2, Sesn, rdgBbeta, oaf, sut1, puml, CG9932, CG8531, scaf6, RpS17, CG7369, mab-21, Lamp1, be, Gale, yuri,
PIG-C, Piezo, CG7728, ITP, CG8478, kmr, VhaM9.7-b, Pepck1, Gip, Unc-115a, scyl, CG14710, CG6700, Hr78, CG8468, Fatp3, Tm1, Rassf, CG6126, CG11367, CG31145, CG11961, rux, RpS25, B4,
Hrb98DE, Ns2, Nrt, Mekk1, FBgn0259700, CG13551, Dg, CG9945, Snx3, sgl, mod(mdg4), PAN3, FBgn0011241, bun, CG32638, CG32795, Hil, spg, crc, whd, Slbp, Cftr, Hsp26, Psc, Ubi-p63E,
stck, CG5704, grp, Fbl6, Rpp14b, slgA, CG13893, MED31, rdx, mRpS6, CHKov2, Csp, MCU, Sema1b, Gnptab, Cyp6a17, CG12560, Idh, Fer1HCH, eEF2, AcCoAS, CG8312, Tango14, Krn, pigs,
foxo, wun, path, Pdp1, FBgn0037636, CG6231, CG11357, tral, mRpL48, Orp8, Apc, Trl, by, sno, Hmbs, heca, CG3408, PpV, Vha55, Rpp14a, REPTOR, Syx1A, nebu, GstE3, Acsl,
Cul5, Arc1, CG10527, fz2, Eb1, rho, CG5439, CG12744, T48, yrt, Cypl, ctp, Paics, cwo, IntS4, bnl, CG17002, CycG, Rip11, Meics, SLC5A11, KrT95D, Jupiter, CG11791, CG9663,
Ubi-p5E, NtR, CG12016, Reck, CG7408, hyd, CG17598, Sarm, Hrb87F, sli, LanB2, CG6293, Tollo, Gbs-70E, glo, Jheh2, hang, Dad, rdog, Act5C, Fit1, His4r, Cyp6d4, dnr1, Ppn,
pum, Tpi, Rgl, Mtpalpha, Fic, brk, CLIP-190, Hsp110, CG31075, cbt, TfIIA-L, Den1, Scsalpha2, Wdr62, Mrp4, CG34164, nuf, CG8399, heph, CG42542, l(1)G0196, FBgn0033342, FBgn0015393, jar, ph-d,
PH4alphaEFB, cindr, FoxK, Map60, CG34150, Cerk, cic, CG18135, Cln7, Taldo, cno, CG10365, anchor, Hsc70-4, Dp1, Gp150, Alg13, FBgn0262735, Bacc, POSH, Dpm2, CG6006, CG17760, Galphai, AOX3,
FBgn0029899, simj, CG14207, CG1637, chn, SNF4Agamma, CG5541, spri, aus, Nuak, Dgp-1, Pcd, Chchd2, CG13631, Kdm2, PCB, CG17292, MRP, CG32982, JhI-21, smash, Ldh, MCTS1, Pisd, CG5707,
ATPsynCF6
